ndrC
Dictyostelium discoideum, Gene Ontology annotations (dictyBase)

Regulator gene: DDB_G0284839, NDR family protein kinase

Repressed targets (2):
- rasB (P32252), Ras GTPase: target of GTPase inhibitor activity, direct assay, PMID 24986648
- rasG (P15064), Ras GTPase: target of GTPase inhibitor activity, direct assay, PMID 24986648
